A drug

Properties
Formula: C33H44N4O10
Exact mass: 656.3057
Mol weight: 656.72

Efficacy
Supplement (vitamin B2)

Class
Hypolipidemic agent
DG01946  Hypolipidemic agent

This drug is Riboflavin butyrate (JP19).
KEGG drug D01913
Also called: Riboflavin tetrabutyrate; Hibon (TN)

Classification
Anatomical Therapeutic Chemical (ATC) classification > A ALIMENTARY TRACT AND METABOLISM > A11 VITAMINS > A11H OTHER PLAIN VITAMIN PREPARATIONS > A11HA Other plain vitamin preparations > A11HA04 Riboflavin (vit B2)
Anatomical Therapeutic Chemical (ATC) classification > S SENSORY ORGANS > S01 OPHTHALMOLOGICALS > S01X OTHER OPHTHALMOLOGICALS > S01XA Other ophthalmologicals > S01XA26 Riboflavin
Therapeutic category of drugs in Japan > 3  Agents affecting metabolism > 31  Vitamins > 313  Vitamin B preparations > 3131  Vitamin B2 preparations
Classification of Japanese OTC drugs > Agents for circulatory system and blood > 23 Arteriosclerosis drugs (incl. linoleate and lecithin based drugs)
Classification of Japanese OTC drugs > Nourishing tonics and health supplements > 36 Vitamin B2 based drugs
Classification of Japanese OTC drugs > Nourishing tonics and health supplements > 40 Vitamin B2B6 based drugs
Risk category of Japanese OTC drugs > Third-class OTC drugs > Inorganic and organic chemicals > Riboflavin butyrate
Drug groups > Hypolipidemic agent > DG01946  Hypolipidemic agent
Drugs listed in the Japanese Pharmacopoeia > Chemicals

Comment
Therapeutic category: 3131
ATC code: A11HA04 S01XA26
Chemical structure group: DG00130
Product (DG00130): D01622<JP/US> D01913<JP> D05725<US>

Cross-references
CAS: 752-56-7
PubChem: 7848975
ChEBI: 32097
LigandBox: D01913
J-GLOBAL: J53.500A
